Characterizing the Staphylococcus aureus fatty acid degradation operon
Characterizing the Staphylococcus aureus fatty acid degradation operon. Cindy Menjivar, et al. J Bacteriol. 2025 Aug;207(8). PMC12369327, F2

S. aureus encodes a Fad pathway. (A) Schematic of a standard Fad pathway with E. coli protein designations are labeled in green, and putative S. aureus ORF (SAUSA300_XXXX) numbers are labeled in black. The cycle decreases the fatty acid length by two carbons per cycle as acetyl-CoA is released. (B) Table of putative functions and gene designations based on annotation and analysis from studies in E. coli. The final column indicates the % amino acid identity between the S. aureus protein and those found in E. coli. * Indicates mis-annotation of genes in S. aureus genome; FadE and FadD are swapped
